Pathway figure: Ceramide Kinase (CERK) Emerges as a Common Therapeutic Target for Triple Positive and Triple Negative Breast Cancer Cells
Paper: Ceramide Kinase (CERK) Emerges as a Common Therapeutic Target for Triple Positive and Triple Negative Breast Cancer Cells. Kajal Rajput, et al. Cancers (Basel). 2022 Sep;14(18):4496. PMC9497187, F1
Text mining of the figure suggests these Homo sapiens genes: SMPD2, SMPD1, SMPD3, SMPD4, CERS6, CERS2, CERS3, CERS1, CERS4, CERS5, SPHK2, SPHK1, KDSR, DEGS1, DEGS2, GBA1, CERK, UGCG, GLB1, B4GALT6

Caption: (A) Schematic showing the sphingolipid metabolic pathway where serine palmitoyl transferase (SPT1–2), 3–Ketosphinganine reductase (KDSR), Dihydroceramide desaturase (DEGS1–2), Ceramide synthases (CERS1–6), Ceramide transferase (CERT), Ceramide 1-phosphate phosphatase (C1PP), N–Acylsphingosine amidohydrolase (ASAH1, ASAH2), Alkaline ceramidase (ACER1, ACER3), Sphingosine–1–phosphate kinase (SPHK1, 2), Sphingosine–1–phosphate phosphatase (S1PP), Sphingosine–1–phosphate lyase (S1PL), Ceramide Kinase (CERK), Sphingomyelin Phosphodiesterase (SMPD1–4), Sphingomyelin synthase (SMS1–2), UDP-Glucose ceramide glucosyltransferase (UGCG), β–glucocerebrosidase (GBA1), β–galactosidase (GLB1), –1,4–Galactosyltransferase 6 (B4GALT6) are the enzymes of the pathway. (B) Schematic showing major subtypes of breast cancer, such as luminal A, luminal B, luminal B with HER2 overexpression (also called triple-positive, TPBC), triple-negative (TNBC)/Basal-like, and HER2+.
